# Epha8
Organism: Mus musculus
Protein name: Ephrin type-A receptor 8

Ligands in cell-cell communication lists:
- Efna1 (Ephrin-A1): listed by Baccin 2020, Cain 2020, CellChatDB v2, CellTalkDB, ConnectomeDB2025, Ding 2016, LIANA mouse consensus, NicheNet v1, OmniPath ligrecextra, Skelly 2018; EPHA signalling; cell-cell contact; stimulation; secreted ligand; curators' verdict: not expressed; PMID 15114347, 11248553, 9330863, 11114742, 10515610, 22568954, 17420126, 24003208, 23331499, 9576626
- Efna2 (Ephrin-A2): listed by Baccin 2020, Cain 2020, CellChatDB v2, CellTalkDB, ConnectomeDB2025, LIANA mouse consensus, NicheNet v1, OmniPath ligrecextra, Skelly 2018; EPHA signalling; cell-cell contact; stimulation; membrane ligand; curators' verdict: not expressed; PMID 15114347, 10515610, 11114742, 22568954, 24003208, 9330863, 23331499, 9576626
- Efna3 (Ephrin-A3): listed by Baccin 2020, Cain 2020, CellChatDB v2, CellTalkDB, ConnectomeDB2025, LIANA mouse consensus, NicheNet v1, OmniPath ligrecextra, Skelly 2018; EPHA signalling; cell-cell contact; inferred from the human pair; stimulation; membrane ligand; curators' verdict: not expressed; PMID 15114347, 11114742, 22568954, 24003208, 9330863, 23331499, 9576626
- Efna4 (Ephrin-A4): listed by Baccin 2020, Cain 2020, CellChatDB v2, CellTalkDB, ConnectomeDB2025, LIANA mouse consensus, NicheNet v1, OmniPath ligrecextra, Skelly 2018; EPHA signalling; cell-cell contact; stimulation; membrane ligand; curators' verdict: not expressed; PMID 15114347, 10515610, 11114742, 22568954, 24003208, 23331499, 9576626
- Efna5 (Ephrin-A5): listed by Baccin 2020, Cain 2020, CellChatDB v2, CellTalkDB, ConnectomeDB2025, LIANA mouse consensus, NicheNet v1, OmniPath ligrecextra, Skelly 2018; EPHA signalling; cell-cell contact; stimulation; membrane ligand; curators' verdict: not expressed; PMID 15114347, 23696555, 11114742, 11416136, 22568954, 24003208, 9330863, 23331499, 9576626
- Efnb1 (Ephrin-B1): listed by NicheNet v1; predicted
- Efnb2 (Ephrin-B2): listed by NicheNet v1; predicted
- Efnb3 (Ephrin-B3): listed by NicheNet v1; predicted